Organism: Mus musculus
Source: PhosphoSitePlus regulatory sites

Modified sites with a known effect (2):
- Y204 phosphorylation: VNGHLDSyEKVTQLP | process: cell cycle regulation | PMID 31255914
- Y221 phosphorylation: IREFLDQyDAPL___ | process: cell cycle regulation; carcinogenesis, inhibited; cell growth, inhibited | PMID 31255914

Protein: Socs3 (suppressor of cytokine signaling 3)
Protein type: Inhibitor
UniProt: O35718
